RELB (v-rel reticuloendotheliosis viral oncogene homolog B)
Signalling relations curated in SPIKE. Organism: Homo sapiens.

Member of: NFkB_sub_II (family)
Upstream: KMT2D activates (+) the regulation of MMP9 by NFkB by translational regulation, acting on RELB [Robert 2009, PMID 19219072]
Upstream: KMT2A activates (+) the regulation of MMP9 by NFkB by transcription regulation, acting on RELB [Robert 2009, PMID 19219072]
Interacts with: CALM3 (IP) [PMID 14743216]; ARID1B (IP) [PMID 14743216]; USP11 (Y2H) [PMID 14743216, 17145710]; USP9X (Y2H) [PMID 14743216, 17145710]; NFKB2 (Y2H) [PMID 11687592, 14743216, 17145710]; USP7 (Y2H) [PMID 14743216, 17145710]; KPNA6 (Y2H) [PMID 14743216, 17145710]; EPRS1 (Y2H) [PMID 14743216, 17145710]; CHUK (Y2H) [PMID 14743216, 17145710]; KPNA1 (Y2H) [PMID 14743216, 17145710]; RUVBL1 (Y2H) [PMID 14743216, 17145710]; TUBB4A (IP) [PMID 14743216]; NFKB1 (Y2H) [PMID 14743216, 17145710]; DSP (Y2H) [PMID 14743216, 17145710]; HSPA8 (Y2H) [PMID 14743216, 17145710]; CLTC (Y2H) [PMID 14743216, 17145710]; BCL7A [PMID 14743216]; HSPA5 (Y2H) [PMID 14743216, 17145710]; UBC (IP) [PMID 14743216]; CCAR2 (Y2H) [PMID 14743216, 17145710]; PFKL (IP) [PMID 14743216]; TUBA3C (Y2H) [PMID 14743216, 17145710]; ARNT [PMID 19131627]; DPF2 (Y2H) [PMID 14743216, 17145710]; ACTB (Y2H) [PMID 17145710]
Interacts with: HNRNPU (Y2H) [PMID 14743216, 17145710]; RELA (Y2H) [PMID 14743216, 17145710]; SFPQ (Y2H) [PMID 14743216, 17145710]; DDX1 (Y2H) [PMID 14743216, 17145710]; SMARCE1 [PMID 14743216]; SMARCD2 (Y2H) [PMID 14743216, 17145710]; SMARCC2 (Y2H) [PMID 14743216, 17145710]; SMARCD1 (Y2H) [PMID 14743216, 17145710]; SMARCC1 (Y2H) [PMID 14743216, 17145710]; SMARCB1 (Y2H) [PMID 14743216, 17145710]; SMARCA4 (Y2H) [PMID 14743216, 17145710]; C1QBP (Y2H) [PMID 14743216, 17145710]; NFKBIA (Y2H) [PMID 14743216, 17145710]; HSPA9 (Y2H) [PMID 14743216, 17145710]; HSPA1A (Y2H) [PMID 14743216, 17145710]; CAD (Y2H) [PMID 14743216, 17145710]; NUDT21 (Y2H) [PMID 14743216, 17145710]; PRKDC (Y2H) [PMID 14743216, 17145710]; ARID1A (Y2H) [PMID 17145710]; CPSF6 (Y2H) [PMID 14743216, 17145710]; HSD17B4 (Y2H) [PMID 14743216, 17145710]; NFKBIE (Y2H) [PMID 14743216, 17145710]; KPNA2 (Y2H) [PMID 14743216, 17145710]; NQO2 (Y2H) [PMID 14743216, 17145710]; HDAC6 (Y2H) [PMID 14743216, 17145710]
Interacts with: ACTL6A (Y2H) [PMID 14743216, 17145710]; TIMM50 (IP) [PMID 14743216]; RELB (IP) [PMID 14743216]; RELB (IP) [PMID 14743216]; HSPA1L (Y2H) [PMID 14743216, 17145710]; HSPA6 (Y2H) [PMID 14743216, 17145710]; KPNB1 (Y2H) [PMID 14743216, 17145710]; RPL30 (IP) [PMID 14743216]; RPS11 (Y2H) [PMID 14743216, 17145710]; RPS14 (Y2H) [PMID 14743216, 17145710]; RPS10 (Y2H) [PMID 14743216, 17145710]; RPLP2 (Y2H) [PMID 14743216, 17145710]; RPS5 (Y2H) [PMID 14743216, 17145710]; ACTG1 (IP) [PMID 14743216]; TUBB (IP) [PMID 14743216]; NONO (Y2H) [PMID 14743216, 17145710]